Ganglioside GT1a alpha (d18:1(4E))
==================================

SwissLipids class SLM:000389733.
Abbreviation: GT1a alpha(d18:1(4E))
Synonyms: alpha-N-acetylneuraminosyl-(2->3)-beta-D-galactosyl-(1->3)-[alpha-N-acetylneuraminosyl-(2->6)]-N-acetyl-beta-D-galactosaminyl-(1->4)-[alpha-N-acetylneuraminosyl-(2->3)]-beta-D-galactosyl-(1->4)-beta-D-glucosyl-(1<->1')-ceramide | alpha-N-acetylneuraminosyl-(2->3)-beta-D-galactosyl-(1->3)-[alpha-N-acetylneuraminosyl-(2->6)]-N-acetyl-beta-D-galactosaminyl-(1->4)-[alpha-N-acetylneuraminosyl-(2->3)]-beta-D-galactosyl-(1->4)-beta-D-glucosyl-(1<->1')-N-acyl-sphing-4-enine | Ganglioside GT1a alpha (d18:1(4E))
Parent class: Ganglioside GT1a alpha
Formula: C78H127N5O47R
SMILES: CCCCCCCCCCCCC\C=C\[C@@H](O)[C@H](CO[C@@H]1O[C@H](CO)[C@@H](O[C@@H]2O[C@H](CO)[C@H](O[C@@H]3O[C@H](CO[C@@]4(C[C@H](O)[C@@H](NC(C)=O)[C@@H](O4)[C@H](O)[C@H](O)CO)C([O-])=O)[C@H](O)[C@H](O[C@@H]4O[C@H](CO)[C@H](O)[C@H](O[C@@]5(C[C@H](O)[C@@H](NC(C)=O)[C@@H](O5)[C@H](O)[C@H](O)CO)C([O-])=O)[C@H]4O)[C@H]3NC(C)=O)[C@H](O[C@@]3(C[C@H](O)[C@@H](NC(C)=O)[C@@H](O3)[C@H](O)[C@H](O)CO)C([O-])=O)[C@H]2O)[C@H](O)[C@H]1O)NC([*])=O
ChEBI: CHEBI:78571
Lipid structures in the class: 85
PMIDs: 10702226